Reactions and enzymes of one metabolic pathway
1. S-adenosyl-L-methionine + malonyl-CoA + lovastatin nonaketide synthase + NADPH + H+ = dihydromonacolin L-[lovastatin nonaketide synthase] + S-adenosyl-L-homocysteine + CO2 + coenzyme A + H2O + NADP+
   enzyme: lovastatin nonaketide synthase (EC 2.3.1.161)
   note: natural substrates, protein
   ids: MetaCyc 2.3.1.161-RXN
2. S-adenosyl-L-methionine + malonyl-CoA + holo-2-methylbutanoyl-[polyketide synthase] + NADPH + H+ = (S)-2-methylbutanoyl-[2-methylbutanoate polyketide synthase] + S-adenosyl-L-homocysteine + CO2 + coenzyme A + H2O + NADP+
   enzyme: 2-methylbutanoate polyketide synthase (EC 2.3.1.244)
   note: natural substrates, generic, polymer, protein
   ids: MetaCyc RXN-15718
3. dihydromonacolin L acid + dioxygen + reduced [NADPH-hemoprotein reductase] = 3alpha-hydroxy-3,5-dihydromonacolin L acid + oxidized [NADPH-hemoprotein reductase] + H2O
   enzyme: no enzyme assigned
   note: natural substrates, generic, protein
   ids: MetaCyc RXN-15671
4. monacolin L acid + dioxygen + reduced [NADPH-hemoprotein reductase] = monacolin J acid + oxidized [NADPH-hemoprotein reductase] + H2O
   enzyme: monacolin L hydroxylase (EC 1.14.14.125)
   note: natural substrates, generic, protein
   ids: MetaCyc RXN-15674
5. dihydromonacolin L-[lovastatin nonaketide synthase] + H2O = lovastatin nonaketide synthase + dihydromonacolin L acid + H+
   enzyme: dihydromonacolin L-[lovastatin nonaketide synthase] thioesterase (EC 3.1.2.31)
   note: natural substrates, protein
   ids: MetaCyc RXN-15690
6. monacolin J acid + (S)-2-methylbutanoyl-[2-methylbutanoate polyketide synthase] = lovastatin acid + holo-2-methylbutanoyl-[polyketide synthase]
   enzyme: monacolin J acid methylbutanoate transferase (EC 2.3.1.238)
   note: natural substrates, generic, polymer, protein
   ids: MetaCyc RXN-15694
7. 3alpha-hydroxy-3,5-dihydromonacolin L acid = monacolin L acid + H2O
   enzyme:  (EC SPONTANEOUS); dihydromonacolin L hydroxylase (EC 1.14.14.124)
   note: natural substrates
   ids: MetaCyc RXN-15672; BRENDA BR51074
Gene names in square brackets are Swiss-Prot proteins with that EC number.

Pathway: lovastatin biosynthesis (MetaCyc pathway; reactions matched in BKMS-react)